Relations of Homo sapiens MZB1 in Comparative Toxicogenomics Database, through Pathway Commons

MZB1 is affected by (-)-demecolcine [PMID 23649840]; Vincristine [PMID 23649840]; Zinc deficiency [PMID 22171008]; benzo[a]pyrene [PMID 27901495]; bis(2-ethylhexyl) phthalate [PMID 31163220]; bisphenol A [PMID 31601247]; cisplatin [PMID 27594783]; ethyl methanesulfonate [PMID 23649840]; formaldehyde [PMID 23649840]; methyl methanesulfonate [PMID 23649840]; perfluorononanoic acid [PMID 25812627]; perfluorooctane-1-sulfonic acid [PMID 25812627]; perfluorooctanoic acid [PMID 25812627]; silicon dioxide [PMID 25895662]; triclosan [PMID 30510588]; valproic acid [PMID 29154799].